2-amino-2-deoxy-mannitol-6-phosphate (cpd35157) in ModelSEED biochemistry

formula C6H15NO8P, charge -1, mass 260.16; SMILES [NH3+][C@H](CO)[C@@H](O)[C@H](O)[C@H](O)COP(=O)([O-])[O-]; InChIKey LBNVXZROMBUNNQ-KVTDHHQDSA-M

MetaCyc CPD-16885

Formed in:
- L-Glutamate + CPD-15709 <=> 2-Oxoglutarate + 2-amino-2-deoxy-mannitol-6-phosphate (rxn45147)
Consumed in:
- H2O + 2-amino-2-deoxy-mannitol-6-phosphate => Phosphate + 2-amino-2-deoxy-D-mannitol (rxn43317)